Decreased testosterone by the fetal Leydig cells, Increased estradiol
Key event 658, AOP-Wiki

Level of organisation: Cellular
Cell type: Leydig cell
Component: object estrogen receptor (PR:000007204), action increased

Part of:
- Modulation of Adult Leydig Cell Function Subsequent to Estradiaol Activation in the Fetal Testis (AOP 67, as molecular initiating event)